Complex: AR-NR0B2 transcription regulation complex
Organism: Homo sapiens
Complex Portal accession: CPX-854
Also called: NR3C4-NR0B2 complex
Assembly: Heterotetramer

Transcriptional repressor complex. The agonist-stabilized conformation of AR recruits regulatory proteins necessary to regulate transcriptional machinery and gene expression. Binding of NR0B2/SHP to form this complex inhibits transactivation of AR.

Properties: AR, like most NRs, interacts with coactivators via a LXXLL motif (where X is any amino acid) of SHP. Of the three NR Boxes present in the SHP protein sequence, only NR Box 2 forms a complex with AR. Ten amino acids of the SHP peptide are ordered through interactions with AR. It binds to an adaptable hydrophobic groove on the surface of AR in a fashion observed for other NR-LXXLL-like complexes. The AR LBD adopts a canonical hormone-bound conformation with helix 12 of the 12 helices positioned for coactivator binding.

Gene Ontology: transcription repressor complex (GO:0017053); DNA-binding transcription repressor activity, RNA polymerase II-specific (GO:0001227)

Components:
1. AR (Androgen receptor, UniProt P10275), 2 copies
2. NR0B2 (Nuclear receptor subfamily 0 group B member 2, UniProt Q15466), 2 copies

Evidence: physical interaction evidence used in manual assertion (ECO:0000353); wwpdb:2z4j
References: PMID 20882396, PMID 11735420, PMID 18007036